Ligand: example 10 [CN110740999A]
Type: synthetic organic

Targets:
epidermal growth factor receptor [EGFR] (inhibitor, inhibition; pIC50 8.4; human)
epidermal growth factor receptor [EGFR] (inhibitor, inhibition; pIC50 9.7; human)
epidermal growth factor receptor [EGFR] (inhibitor, inhibition; pIC50 9.1; human)
epidermal growth factor receptor [EGFR] (inhibitor, inhibition; pIC50 6.4; human)